Pathway figure: Proposed biosynthetic pathway of fatty acids leading to the observed regioisomers of the isoprenyl esters
Paper: 3-Acetoxy-fatty acid isoprenyl esters from androconia of the ithomiine butterfly Ithomia salapia. Florian Mann, et al. Beilstein J Org Chem. 2020;16:2776-2787. PMC7684689, S5

Caption: Proposed biosynthetic pathway of fatty acids leading to the observed regioisomers of the isoprenyl esters. All acids shown were found in form of their isoprenyl esters. (Z)-9-Hexadecenoic acid is obtained from palmitic acid by a Δ9-desaturase (ds). Malonate elongation and reduction (red) leads to (Z)-3-hydroxy-11-octadecenoic acid, an intermediate of the fatty acid elongation cycle. The following elimination by a dehydratase (dh) leads to (2E,11Z)-2,11-octadecadienoic acid and after hydrogenation (hy) to (Z)-11-octadecenoic acid, completing the C2-elongation. A second elongation furnishes (Z)-3-hydroxy-13-eicosenoic acid. Similarly, a Δ11-desaturase gives (Z)-11-hexadecenoic acid, (Z)-3-hydroxy-13-octadecenoic acid and (2E,13Z)-2,13-octadecadienoic acid. Both desaturases might also act on octadecanoic acid, but only the elongation of (Z)-11-octadecenoic acid can be observed, leading to (Z)-3-hydroxy-13-eicosenoic acid. The saturated 3-hydroxyoctadecanoic and stearic acids as well as (E)-2-octadecenoic acids are obtained similarly directly from palmitic acid. The proposed biosynthesis likely takes place in form of the conjugated acids, e.g., coenzyme A esters or acyl carrier proteins. Finally, the acids are converted into the isoprenyl esters and the hydroxy acids are acylated.
